Organism: Homo sapiens
Source: PhosphoSitePlus regulatory sites

Modified sites with a known effect (14):
- S27 phosphorylation: QEENLEAsGDYKYSG | function: molecular association, regulation; intracellular localization | process: cell cycle regulation; DNA repair, induced; chromatin organization, altered; DNA repair, altered; apoptosis, inhibited | protein binding: UBE2M (disrupted); UBE2A (induced); RIF1 (induced); N4BP1 (induced); POLR2F (induced); UBE2G2 (induced); TIF1G (induced) | other binding: DNA (disrupted) | PMID 26337656; 34718776
- S33 phosphorylation: ASGDYKYsGRDSLIF | function: molecular association, regulation; intracellular localization | process: cell cycle regulation; DNA repair, induced; chromatin organization, altered; DNA repair, altered; apoptosis, inhibited | protein binding: UBE2M (disrupted); UBE2A (induced); RIF1 (induced); N4BP1 (induced); POLR2F (induced); UBE2G2 (induced); TIF1G (induced) | other binding: DNA (disrupted) | PMID 26337656; 34718776
- K74 methylation: IQSVYISkIISSDRD | process: DNA repair, induced; signaling pathway regulation | note: 3KR mutant showed a decreased recruitment to DNA damage sites; recruits the NHEJ repair complex onto DNA damage sites;  Inhibition of SMYD2 activates the cGAS-STING pathway | PMID 37315132
- S77 phosphorylation: VYISKIIsSDRDLLA | domain Ku_N | function: molecular association, regulation; acetylation; intracellular localization | process: DNA repair, inhibited; transcription, inhibited | protein binding: 14-3-3 beta (induced); SIRT1 (disrupted) | other binding: DNA (disrupted) | PMID 34635772
- S78 phosphorylation: YISKIISsDRDLLAV | domain Ku_N | function: molecular association, regulation; acetylation; intracellular localization | process: DNA repair, inhibited; transcription, inhibited | protein binding: 14-3-3 beta (induced); SIRT1 (disrupted) | other binding: DNA (disrupted) | PMID 34635772
- S155 phosphorylation: WVCANLFsDVQFKMS | domain Ku_N | function: molecular association, regulation; phosphorylation | process: cell cycle regulation; apoptosis, induced | protein binding: AurB (induced); TRIP12 (induced) | PMID 22037767; 27849008; 37108203
- K282 acetylation: NLVQKALkPPPIKLY | domain Ku | function: molecular association, regulation | process: DNA repair, inhibited | other binding: DNA (disrupted) | PMID 17545612
- K338 acetylation: KEETEELkRFDDPGL | domain Ku | function: molecular association, regulation | process: DNA repair, inhibited | other binding: DNA (disrupted) | PMID 17545612
- K516 methylation: PKVEAMNkRLGSLVD | process: DNA repair, induced; signaling pathway regulation | note: 3KR mutant showed a decreased recruitment to DNA damage sites; recruits the NHEJ repair complex onto DNA damage sites;  Inhibition of SMYD2 activates the cGAS-STING pathway | PMID 37315132
- Y530 phosphorylation: DEFKELVyPPDYNPE | domain Ku_C | process: apoptosis, inhibited | PMID 27998981
- K539 methylation: PDYNPEGkVTKRKHD | process: DNA repair, induced; signaling pathway regulation | note: 3KR mutant showed a decreased recruitment to DNA damage sites; recruits the NHEJ repair complex onto DNA damage sites;  Inhibition of SMYD2 activates the cGAS-STING pathway | PMID 37315132
- K539 acetylation: PDYNPEGkVTKRKHD | domain Ku_C | function: molecular association, regulation | process: apoptosis, induced | protein binding: BAX (disrupted) | other binding: DNA (disrupted) | PMID 15023334; 17545612
- K542 acetylation: NPEGKVTkRKHDNEG | domain Ku_C | function: molecular association, regulation; intracellular localization | process: cell growth, induced; apoptosis, induced; apoptosis, inhibited | protein binding: BAX (induced); BAX (disrupted) | other binding: DNA (disrupted) | PMID 15023334; 17545612; 28238784
- K570 trimethylation: ELKTHISkGTLGKFT | function: intracellular localization | process: apoptosis, inhibited | note: enriched in cytoplasm, the methylation of KU70-K570 is a prerequisite for the acetylation of KU70 | PMID 35545041

Protein: XRCC6 (X-ray repair cross complementing 6)
Protein type: DNA repair, damage; DNA-binding; EC 3.6.4.-; EC 4.2.99.-; Helicase; Nuclear receptor co-regulator; RNA-binding
UniProt: P12956
